Structures, enzymes, and reaction mechanisms of lipoic acid metabolism
Lipoic acid metabolism and mitochondrial redox regulation. Ashley Solmonson, et al. J Biol Chem. 2018 May 18;293(20):7522-7530. PMC5961061, F1

Structures, enzymes, and reaction mechanisms of lipoic acid metabolism. A, de novo lipoic acid synthesis and salvage pathways in E. coli. B, lipoic acid metabolic pathway in S. cerevisiae and Homo sapiens. C, orthologous enzymes associated with lipoic acid metabolism in each organism.

Candidate Homo sapiens genes, from OCR of the figure and alias matching: SI, LIPA, LIPB, LIAS, LIPT2
